Hypoxia-induced inhibition of mTORC1 activity in the developing lung: a possible mechanism for the developmental programming of pulmonary hypertension
Hypoxia-induced inhibition of mTORC1 activity in the developing lung: a possible mechanism for the developmental programming of pulmonary hypertension. William Mundo, et al. Am J Physiol Heart Circ Physiol. 2021 Mar 1;320(3):H980-H990. PMC7988757, F5

Targets for future study: putative mechanisms by which mechanistic target of the rapamycin (mTOR) influences the development of the pulmonary vasculature and peripheral airways. mTORC1 influences elongation and branching of the conducting airways in the fetal lung and, through its interaction with the hypoxia-inducible factor (HIF1α) signaling pathway, temporally and spatially unifies the airway branching morphogenesis program to pulmonary vascular development. 1) airway branching is induced by the mesoderm-derived fibroblast growth factor-10 (FGF-10) binding to a tyrosine kinase receptor, FGFR2b, expressed in cells at the leading end of endodermal airway tube and ahead of prospective airway branches. Reduced FGFR2b activity stabilizes and inactivates sprouty 2 (Spry2). Spry2 inactivation, in turn, suppresses airway elongation and stimulates branching epithelial growth through the repression of mTORC1 activity and enhanced ERK1/2 activity, the latter of which enhances angular cell division. 2) conversely, enhanced FGFR2b activity within airway epithelial cells promotes tubular outgrowth toward the FGF-10 signal by increasing epithelial mTORC1 activity and, therefore, proliferative growth. 3) vasculogenesis in the fetal lung is initiated through the activation of a mTORC1-HIF1α complex and, in turn, increased vascular endothelial factor A (VEGFA) transcription and secretion from advancing airway epithelial cells (, ). FGF-10 is expressed in the mesenchyme ahead of nascent airway buds and diffuses towards the airway epithelium. FGF-10 induces autophosphorylation and signaling to Spry2 whose activation induces tuberin (TSC2) clearance enabling Rheb to bind GTP and activate mTORC1. HIF1α is regulated through the FGF-10-Spry2-mTORC1 signaling axis by a direct interaction involving the putative mTOR signaling (TOS) motif located within the N-terminus of HIF1α ().

Text mining of the figure suggests these Homo sapiens genes: FGF10, SPRY2, TSC2, TSC1, RHEB
